Pathway: Microbial metabolism in diverse environments (part 6 of 14)
KEGG reference pathway map01120

## Further reactions
Succinate <=> Fumarate. Reaction R13137: Succinate + 2 Ferricytochrome c <=> Fumarate + 2 Ferrocytochrome c [EC 1.3.2.4]. Catalysed by fumarate reductase (cytochrome) (fccA, fcc3, K26318).
Fumarate + Acetoacetate <=> 4-Fumarylacetoacetate. Reaction R01364: Acetoacetate + Fumarate <=> 4-Fumarylacetoacetate + H2O [EC 3.7.1.2]. Catalysed by fumarylacetoacetase (FAH, fahA, K01555); fumarylacetoacetate (FAA) hydrolase (faaH, K16171).
(S)-Malate <=> Glyoxylate. Reaction R00472: (S)-Malate + CoA <=> Acetyl-CoA + H2O + Glyoxylate [EC 2.3.3.9]. Catalysed by malate synthase (aceB, glcB, K01638).
Pyruvate <=> Phosphoenolpyruvate. Reaction R00200: ATP + Pyruvate <=> ADP + Phosphoenolpyruvate [EC 2.7.1.40]. Catalysed by pyruvate kinase (PK, pyk, K00873).
Reaction R00661: Phosphoenolpyruvate <=> 3-Phosphonopyruvate [EC 5.4.2.9]. Catalysed by phosphoenolpyruvate phosphomutase (pepM, K01841).
3-Phosphonopyruvate <=> Phosphonoacetaldehyde. Reaction R04053: 3-Phosphonopyruvate <=> Phosphonoacetaldehyde + CO2 [EC 4.1.1.82]. Catalysed by phosphonopyruvate decarboxylase (K09459).
Phosphonoacetaldehyde <=> Acetaldehyde. Reaction R00747: Phosphonoacetaldehyde + H2O <=> Acetaldehyde + Orthophosphate [EC 3.11.1.1]. Catalysed by phosphonoacetaldehyde hydrolase (phnX, K05306).
Phosphonoacetaldehyde <=> Phosphonoacetate. Reaction R04251: Phosphonoacetaldehyde + NAD+ + H2O <=> Phosphonoacetate + NADH + H+ [EC 1.2.1.-]. Catalysed by phosphonoacetaldehyde dehydrogenase (phnY, K00206).
Phosphonoacetate <=> Acetate. Reaction R00318: Phosphonoacetate + H2O <=> Acetate + Orthophosphate [EC 3.11.1.2]. Catalysed by phosphonoacetate hydrolase (phnA, K19670).
Phosphoenolpyruvate <=> Enolpyruvoyl-2-diphospho-5'-guanosine. Reaction R12646: Phosphoenolpyruvate + GTP <=> Enolpyruvoyl-2-diphospho-5'-guanosine + Diphosphate [EC 2.7.7.105]. Catalysed by 2-phospho-L-lactate/phosphoenolpyruvate guanylyltransferase (cofC, fbiD, K14941).
Enolpyruvoyl-2-diphospho-5'-guanosine + 7,8-Didemethyl-8-hydroxy-5-deazariboflavin <=> Dehydro coenzyme F420-0. Reaction R12648: Enolpyruvoyl-2-diphospho-5'-guanosine + 7,8-Didemethyl-8-hydroxy-5-deazariboflavin <=> GMP + Dehydro coenzyme F420-0 [EC 2.7.8.28]. Catalysed by LPPG:FO 2-phospho-L-lactate transferase (cofD, K11212).
Dehydro coenzyme F420-0 <=> Coenzyme F420-0. Reaction R12720: Coenzyme F420-0 + FMN <=> Dehydro coenzyme F420-0 + Reduced FMN [EC 1.3.8.17]. Catalysed by dehydro coenzyme F420 reductase / coenzyme F420-0:L-glutamate ligase / coenzyme F420-1:gamma-L-glutamate ligase (fbiB, K24998).
Pyruvate <=> Acetyl-CoA. Reaction R00209: Pyruvate + CoA + NAD+ <=> Acetyl-CoA + CO2 + NADH + H+ [EC 1.2.1.104]. Catalysed by pyruvate dehydrogenase E1 component subunit alpha (PDHA, pdhA, K00161); pyruvate dehydrogenase E1 component subunit beta (PDHB, pdhB, K00162); pyruvate dehydrogenase E1 component (aceE, K00163); dihydrolipoyl dehydrogenase (DLD, lpd, K00382); pyruvate dehydrogenase E2 component (dihydrolipoyllysine-residue acetyltransferase) (DLAT, aceF, K00627).
Pyruvate <=> Acetyl-CoA. Reaction R00212: Acetyl-CoA + Formate <=> CoA + Pyruvate [EC 2.3.1.54]. Catalysed by formate C-acetyltransferase (pflD, K00656).
Pyruvate + Succinate semialdehyde <=> 2,4-Dihydroxyhept-2-enedioate. Reaction R01647: Succinate semialdehyde + Pyruvate <=> 2,4-Dihydroxyhept-2-enedioate [EC 4.1.2.52]. Catalysed by 4-hydroxy-2-oxoheptanedioate aldolase (hpaI, hpcH, K02510).
Succinate semialdehyde <=> Succinate. Reaction R00713: Succinate semialdehyde + NAD+ + H2O <=> Succinate + NADH + H+ [EC 1.2.1.16, 1.2.1.24]. Catalysed by succinate-semialdehyde dehydrogenase / glutarate-semialdehyde dehydrogenase (gabD, K00135); succinate-semialdehyde dehydrogenase (ALDH5A1, K00139); succinate-semialdehyde dehydrogenase (sad, K08324).
Succinate semialdehyde <=> Succinate. Reaction R00714: Succinate semialdehyde + NADP+ + H2O <=> Succinate + NADPH + H+ [EC 1.2.1.16, 1.2.1.79]. Catalysed by succinate-semialdehyde dehydrogenase / glutarate-semialdehyde dehydrogenase (gabD, K00135); succinate-semialdehyde dehydrogenase (sad, K08324).
4-Hydroxybutanoic acid <=> 4-Hydroxybutyryl-CoA. Reaction R10758: 4-Hydroxybutanoic acid + ATP + CoA <=> 4-Hydroxybutyryl-CoA + ADP + Orthophosphate [EC 6.2.1.56]. Catalysed by 4-hydroxybutyrate---CoA ligase (ADP-forming) (K18593).
(S)-3-Hydroxybutanoyl-CoA <=> Acetoacetyl-CoA. Reaction R01976: (S)-3-Hydroxybutanoyl-CoA + NADP+ <=> Acetoacetyl-CoA + NADPH + H+ [EC 1.1.1.157]. Catalysed by 3-hydroxybutyryl-CoA dehydrogenase (paaH, hbd, K00074).
2-Hydroxymuconate semialdehyde <=> 3-Carboxy-2-hydroxymuconate semialdehyde. Reaction R02763: 2-Hydroxymuconate semialdehyde + CO2 <=> 3-Carboxy-2-hydroxymuconate semialdehyde [EC 4.1.1.-]. Catalysed by HCOMODA/2-hydroxy-3-carboxy-muconic semialdehyde decarboxylase (cmtD, dhbB, K10622).
Links gamma-Oxalocrotonate and 4-Hydroxy-2-oxopentanoate. Reaction R04223: gamma-Oxalocrotonate + H2O <=> 4-Hydroxy-2-oxopentanoate + CO2 [EC 4.1.1.-].
2-Hydroxy-2,4-pentadienoate <=> 2-Hydroxy-6-keto-2,4-heptadienoate. Reaction R05138: 2-Hydroxy-2,4-pentadienoate + Acetate <=> 2-Hydroxy-6-keto-2,4-heptadienoate + H2O [EC 3.7.1.25]. Catalysed by 2-hydroxy-6-oxohepta-2,4-dienoate hydrolase (todF, K10702).
4-Methylcatechol <=> 3-Methyl-cis,cis-hexadienedioate. Reaction R05299: 4-Methylcatechol + Oxygen <=> 3-Methyl-cis,cis-hexadienedioate [EC 1.13.11.1]. Catalysed by catechol 1,2-dioxygenase (catA, K03381).
Reaction R09229: 3-Methyl-cis,cis-hexadienedioate <=> 3-Methylmuconolactone [EC 5.5.1.1]. Catalysed by muconate cycloisomerase (catB, K01856).
Reaction R09225: 3-Methylmuconolactone <=> 4-Methyl-3-oxoadipate-enol-lactone [EC 5.3.3.-, 5.5.1.-].
Links 4-Methyl-3-oxoadipate-enol-lactone and 4-Methyl-3-oxoadipate. Reaction R09226: 4-Methyl-3-oxoadipate-enol-lactone + H2O <=> 4-Methyl-3-oxoadipate [EC 3.1.1.-].
Oxaloacetate + Glycine <=> Glyoxylate + L-Aspartate. Reaction R00373: Glycine + Oxaloacetate <=> Glyoxylate + L-Aspartate [EC 2.6.1.35]. Catalysed by glycine---oxaloacetate transaminase (bhcA, K28179).
Oxaloacetate <=> Phosphoenolpyruvate. Reaction R00431: GTP + Oxaloacetate <=> GDP + Phosphoenolpyruvate + CO2 [EC 4.1.1.32]. Catalysed by phosphoenolpyruvate carboxykinase (GTP) (pckA, PCK, K01596).
Oxaloacetate <=> Phosphoenolpyruvate. Reaction R00726: ITP + Oxaloacetate <=> IDP + Phosphoenolpyruvate + CO2 [EC 4.1.1.32]. Catalysed by phosphoenolpyruvate carboxykinase (GTP) (pckA, PCK, K01596).
Links 2-Oxoglutarate + 6-Aminohexanoate and L-Glutamate + Adipate semialdehyde. Reaction R05507: 6-Aminohexanoate + 2-Oxoglutarate <=> Adipate semialdehyde + L-Glutamate [EC 2.6.1.116]. Enzyme: 6-aminohexanoate aminotransferase.
Adipate semialdehyde <=> Adipate. Reaction R05099: Adipate semialdehyde + NADP+ + H2O <=> Adipate + NADPH + H+ [EC 1.2.1.4, 1.2.1.63]. Catalysed by NADP-dependent aldehyde dehydrogenase (aldH, K14519).
Adipate <=> Adipyl-CoA. Reaction R06944: Adipate + CoA + ATP <=> Adipyl-CoA + AMP + Diphosphate [EC 6.2.1.-].
Adipyl-CoA <=> 5-Carboxy-2-pentenoyl-CoA. Reaction R06943: Adipyl-CoA + FAD <=> 5-Carboxy-2-pentenoyl-CoA + FADH2 [EC 1.3.99.-]. Catalysed by acyl-CoA dehydrogenase (DCAA, K06446).
Adipate semialdehyde <=> Cyclohexane-1,2-dione. Reaction R05100: Adipate semialdehyde <=> Cyclohexane-1,2-dione + H2O [EC 3.7.1.11]. Enzyme: cyclohexane-1,2-dione hydrolase.
L-Glutamate <=> L-Glutamine. Reaction R00021: 2 L-Glutamate + 2 Oxidized ferredoxin <=> L-Glutamine + 2-Oxoglutarate + 2 Reduced ferredoxin + 2 H+ [EC 1.4.7.1]. Catalysed by glutamate synthase (ferredoxin) (GLU, gltS, K00284).
L-Glutamate <=> L-Glutamine. Reaction R00093: 2 L-Glutamate + NAD+ <=> L-Glutamine + 2-Oxoglutarate + NADH + H+ [EC 1.4.1.14]. Catalysed by glutamate synthase (NADH) (GLT1, K00264).
L-Glutamate <=> L-Glutamine. Reaction R00114: 2 L-Glutamate + NADP+ <=> L-Glutamine + 2-Oxoglutarate + NADPH + H+ [EC 1.4.1.13]. Catalysed by glutamate synthase (NADPH) large chain (gltB, K00265); glutamate synthase (NADPH) small chain (gltD, K00266).
L-Glutamate <=> 2-Oxoglutarate. Reaction R00243: L-Glutamate + NAD+ + H2O <=> 2-Oxoglutarate + Ammonia + NADH + H+ [EC 1.4.1.14, 1.4.1.2, 1.4.1.3]. Catalysed by glutamate dehydrogenase (gudB, rocG, K00260); glutamate dehydrogenase (NAD(P)+) (GLUD1_2, gdhA, K00261); glutamate dehydrogenase (GDH2, K15371).
2-Oxoglutarate <=> Succinyl-CoA. Reaction R08549: 2-Oxoglutarate + CoA + NAD+ <=> Succinyl-CoA + CO2 + NADH + H+ [EC 1.2.1.105]. Catalysed by 2-oxoglutarate dehydrogenase E1 component (OGDH, sucA, K00164); dihydrolipoyl dehydrogenase (DLD, lpd, K00382); 2-oxoglutarate dehydrogenase E2 component (dihydrolipoamide succinyltransferase) (DLST, sucB, K00658); multifunctional 2-oxoglutarate metabolism enzyme (kgd, K01616).
L-Glutamate <=> 4-Aminobutanoate. Reaction R00261: L-Glutamate <=> 4-Aminobutanoate + CO2 [EC 4.1.1.15]. Catalysed by glutamate decarboxylase (gadB, gadA, K01580).
4-Aminobutanoate <=> Succinate semialdehyde. Reaction R01648: 4-Aminobutanoate + 2-Oxoglutarate <=> Succinate semialdehyde + L-Glutamate [EC 2.6.1.19]. Catalysed by 4-aminobutyrate aminotransferase (puuE, K00823); 4-aminobutyrate aminotransferase / (S)-3-amino-2-methylpropionate transaminase / 5-aminovalerate transaminase (gabT, K07250); 4-aminobutyrate aminotransferase / (S)-3-amino-2-methylpropionate transaminase (ABAT, K13524); 5-aminovalerate/4-aminobutyrate aminotransferase (davT, gabT, K14268).
4-Aminobutanoate <=> Succinate semialdehyde. Reaction R10178: 4-Aminobutanoate + Pyruvate <=> Succinate semialdehyde + L-Alanine [EC 2.6.1.96]. Catalysed by 4-aminobutyrate---pyruvate transaminase (POP2, K16871).
L-Glutamate <=> L-Glutamyl-tRNA(Glu). Reaction R05578: tRNA(Glu) + L-Glutamate + ATP <=> L-Glutamyl-tRNA(Glu) + Diphosphate + AMP [EC 6.1.1.17, 6.1.1.24]. Catalysed by glutamyl-tRNA synthetase (EARS, gltX, K01885); bifunctional glutamyl/prolyl-tRNA synthetase (EPRS, K14163).
L-Glutamyl-tRNA(Glu) <=> (S)-4-Amino-5-oxopentanoate. Reaction R04109: L-Glutamyl-tRNA(Glu) + NADPH + H+ <=> (S)-4-Amino-5-oxopentanoate + tRNA(Glu) + NADP+ [EC 1.2.1.70]. Catalysed by glutamyl-tRNA reductase (hemA, K02492).
(S)-4-Amino-5-oxopentanoate <=> 5-Aminolevulinate. Reaction R02272: 5-Aminolevulinate <=> (S)-4-Amino-5-oxopentanoate [EC 5.4.3.8]. Catalysed by glutamate-1-semialdehyde 2,1-aminomutase (hemL, K01845).
5-Aminolevulinate <=> Porphobilinogen. Reaction R00036: 2 5-Aminolevulinate <=> Porphobilinogen + 2 H2O [EC 4.2.1.24]. Catalysed by porphobilinogen synthase (hemB, ALAD, K01698).
Porphobilinogen <=> Hydroxymethylbilane. Reaction R00084: 4 Porphobilinogen + H2O <=> Hydroxymethylbilane + 4 Ammonia [EC 2.5.1.61]. Catalysed by hydroxymethylbilane synthase (hemC, HMBS, K01749).
Hydroxymethylbilane <=> Uroporphyrinogen III. Reaction R03165: Hydroxymethylbilane <=> Uroporphyrinogen III + H2O [EC 4.2.1.75]. Catalysed by uroporphyrinogen-III synthase (hemD, UROS, K01719); uroporphyrinogen III methyltransferase / synthase (cobA-hemD, K13542); uroporphyrinogen III methyltransferase / synthase (hemDX, K13543).
Uroporphyrinogen III <=> Precorrin 2. Reaction R03194: 2 S-Adenosyl-L-methionine + Uroporphyrinogen III <=> 2 S-Adenosyl-L-homocysteine + Precorrin 2 [EC 2.1.1.107]. Catalysed by uroporphyrin-III C-methyltransferase (MET1, K00589); uroporphyrin-III C-methyltransferase / precorrin-2 dehydrogenase / sirohydrochlorin ferrochelatase (cysG, K02302); uroporphyrin-III C-methyltransferase (cobA, K02303); uroporphyrin-III C-methyltransferase (hemX, K02496); uroporphyrinogen III methyltransferase / synthase (cobA-hemD, K13542); uroporphyrinogen III methyltransferase / synthase (hemDX, K13543).
Precorrin 2 <=> Sirohydrochlorin. Reaction R03947: Precorrin 2 + NAD+ <=> Sirohydrochlorin + NADH + H+ [EC 1.3.1.76]. Catalysed by uroporphyrin-III C-methyltransferase / precorrin-2 dehydrogenase / sirohydrochlorin ferrochelatase (cysG, K02302); precorrin-2 dehydrogenase / sirohydrochlorin ferrochelatase (MET8, K02304).
Isocitrate <=> Glyoxylate. Reaction R00479: Isocitrate <=> Succinate + Glyoxylate [EC 4.1.3.1]. Catalysed by isocitrate/methylisocitrate lyase (ICL, aceA, K01637).
Isocitrate <=> 2-Oxoglutarate. Reaction R00709: Isocitrate + NAD+ <=> 2-Oxoglutarate + CO2 + NADH + H+ [EC 1.1.1.286, 1.1.1.41]. Catalysed by isocitrate dehydrogenase (NAD+) (IDH3, K00030); isocitrate--homoisocitrate dehydrogenase (HICDH, K17753).
Links 2-Oxosuberate and 7-Oxoheptanoic acid. Reaction R08328: 2-Oxosuberate <=> 7-Oxoheptanoic acid + CO2.
Reaction R10397: 7-Oxoheptanoic acid <=> 7-Mercaptoheptanoic acid.
Links L-Threonine + 7-Mercaptoheptanoic acid and 7-Mercaptoheptanoylthreonine. Reaction R08323: 7-Mercaptoheptanoic acid + L-Threonine + ATP <=> 7-Mercaptoheptanoylthreonine + ADP + Orthophosphate.
Links 7-Mercaptoheptanoylthreonine and Coenzyme B. Reaction R08217: 7-Mercaptoheptanoylthreonine + ATP <=> Coenzyme B + ADP [EC 2.7.1.-].
3-Phospho-D-glycerate <=> 3-Phosphonooxypyruvate. Reaction R01513: 3-Phospho-D-glycerate + NAD+ <=> 3-Phosphonooxypyruvate + NADH + H+ [EC 1.1.1.95]. Catalysed by D-3-phosphoglycerate dehydrogenase / 2-oxoglutarate reductase (serA, PHGDH, K00058).
D-Glyceraldehyde 3-phosphate <=> 3-Phospho-D-glycerate. Reaction R01058: D-Glyceraldehyde 3-phosphate + NADP+ + H2O <=> 3-Phospho-D-glycerate + NADPH + H+ [EC 1.2.1.9, 1.2.1.90]. Catalysed by glyceraldehyde-3-phosphate dehydrogenase (NADP+) (gapN, K00131); glyceraldehyde-3-phosphate dehydrogenase [NAD(P)+] (gapN, K18978).
D-Glyceraldehyde 3-phosphate <=> 3-Phospho-D-glycerate. Reaction R07159: D-Glyceraldehyde 3-phosphate + H2O + 2 Oxidized ferredoxin <=> 3-Phospho-D-glycerate + 2 H+ + 2 Reduced ferredoxin [EC 1.2.7.6]. Catalysed by glyceraldehyde-3-phosphate dehydrogenase (ferredoxin) (gapor, K11389).
D-Glyceraldehyde 3-phosphate <=> 3-Phospho-D-glycerate. Reaction R10860: D-Glyceraldehyde 3-phosphate + NAD+ + H2O <=> 3-Phospho-D-glycerate + NADH + H+ [EC 1.2.1.90]. Catalysed by glyceraldehyde-3-phosphate dehydrogenase [NAD(P)+] (gapN, K18978).
Glycerone phosphate <=> Methylglyoxal. Reaction R01016: Glycerone phosphate <=> Methylglyoxal + Orthophosphate [EC 4.2.3.3]. Catalysed by methylglyoxal synthase (mgsA, K01734).
D-Fructose 6-phosphate <=> D-Erythrose 4-phosphate. Reaction R00761: D-Fructose 6-phosphate + Orthophosphate <=> Acetyl phosphate + D-Erythrose 4-phosphate + H2O [EC 4.1.2.22]. Catalysed by xylulose-5-phosphate/fructose-6-phosphate phosphoketolase (xfp, xpk, K01621).
D-Fructose 6-phosphate <=> D-Fructose 1,6-bisphosphate. Reaction R00764: Diphosphate + D-Fructose 6-phosphate <=> Orthophosphate + D-Fructose 1,6-bisphosphate [EC 2.7.1.90]. Catalysed by diphosphate-dependent phosphofructokinase (pfp, PFP, K00895); ATP-dependent phosphofructokinase / diphosphate-dependent phosphofructokinase (pfk, pfp, K21071).
D-Fructose 6-phosphate <=> D-Fructose 1,6-bisphosphate. Reaction R05805: ADP + D-Fructose 6-phosphate <=> AMP + D-Fructose 1,6-bisphosphate [EC 2.7.1.146]. Catalysed by ADP-dependent phosphofructokinase/glucokinase (pfkC, K00918).
D-Ribose 5-phosphate <=> 5-Phospho-alpha-D-ribose 1-diphosphate. Reaction R01049: ATP + D-Ribose 5-phosphate <=> AMP + 5-Phospho-alpha-D-ribose 1-diphosphate [EC 2.7.6.1]. Catalysed by ribose-phosphate pyrophosphokinase (PRPS, prsA, K00948).
L-Lysine <=> N6-Hydroxy-L-lysine. Reaction R00448: L-Lysine + Oxygen + NADPH + H+ <=> N6-Hydroxy-L-lysine + NADP+ + H2O [EC 1.14.13.59]. Catalysed by lysine N6-hydroxylase (iucD, K03897).
N6-Hydroxy-L-lysine <=> N6-Acetyl-N6-hydroxy-L-lysine. Reaction R03168: Acetyl-CoA + N6-Hydroxy-L-lysine <=> CoA + N6-Acetyl-N6-hydroxy-L-lysine [EC 2.3.1.102]. Catalysed by acetyl CoA:N6-hydroxylysine acetyl transferase (iucB, K03896).
N6-Acetyl-N6-hydroxy-L-lysine <=> N2-Citryl-N6-acetyl-N6-hydroxy-L-lysine. Reaction R10090: Citrate + N6-Acetyl-N6-hydroxy-L-lysine + ATP <=> N2-Citryl-N6-acetyl-N6-hydroxy-L-lysine + AMP + Diphosphate [EC 6.3.2.38]. Catalysed by N2-citryl-N6-acetyl-N6-hydroxylysine synthase (iucA, K03894).
N2-Citryl-N6-acetyl-N6-hydroxy-L-lysine <=> Aerobactin. Reaction R10091: N2-Citryl-N6-acetyl-N6-hydroxy-L-lysine + N6-Acetyl-N6-hydroxy-L-lysine + ATP <=> Aerobactin + AMP + Diphosphate [EC 6.3.2.39]. Catalysed by aerobactin synthase (iucC, K03895).
Reaction R10010: L-Lysine <=> (2R,3R)-3-Methylornithine [EC 5.4.99.58]. Catalysed by methylornithine synthase (pylB, K16180).
(2R,3R)-3-Methylornithine + L-Lysine <=> (2R,3R)-3-Methylornithinyl-N6-lysine. Reaction R10011: L-Lysine + (2R,3R)-3-Methylornithine + ATP <=> (2R,3R)-3-Methylornithinyl-N6-lysine + Products of ATP breakdown [EC 6.3.2.59, 6.3.2.-]. Catalysed by 3-methylornithine--L-lysine ligase (pylC, K16181).
(2R,3R)-3-Methylornithinyl-N6-lysine <=> (2R,3R)-3-Methylglutamyl-5-semialdehyde-N6-lysine. Reaction R10012: (2R,3R)-3-Methylornithinyl-N6-lysine + NAD+ + H2O <=> (2R,3R)-3-Methylglutamyl-5-semialdehyde-N6-lysine + Ammonia + NADH + H+ [EC 1.4.1.-]. Catalysed by 3-methylornithyl-N6-L-lysine dehydrogenase (pylD, K16182).
Links (2R,3R)-3-Methylglutamyl-5-semialdehyde-N6-lysine and L-Pyrrolysine. Reaction R10013: (2R,3R)-3-Methylglutamyl-5-semialdehyde-N6-lysine <=> L-Pyrrolysine + H2O. Non-enzymatic.
Glutaryl-CoA <=> Glutaconyl-1-CoA. Reaction R05579: Glutaryl-CoA + Acceptor <=> Glutaconyl-1-CoA + Reduced acceptor [EC 1.3.99.32]. Catalysed by glutaryl-CoA dehydrogenase (non-decarboxylating) (acd, K16173).
Glutaconyl-1-CoA <=> Crotonoyl-CoA. Reaction R03028: Glutaconyl-1-CoA <=> Crotonoyl-CoA + CO2 [EC 1.3.8.6, 7.2.4.5]. Catalysed by glutaconyl-CoA decarboxylase subunit alpha (gcdA, K01615); carboxybiotin decarboxylase (madB, oadB, K20509); glutaconyl-CoA/methylmalonyl-CoA decarboxylase subunit gamma (gcdC, mmdC, K23351); glutaconyl-CoA/methylmalonyl-CoA decarboxylase subunit delta (gcdD, mmdD, K23352).
D-Lysine <=> 6-Amino-2-oxohexanoate. Reaction R02851: D-Lysine + 2-Oxo acid <=> 6-Amino-2-oxohexanoate + D-Amino acid [EC 2.6.1.21]. Catalysed by D-alanine transaminase (dat, K00824).
Delta1-Piperideine-2-carboxylate <=> L-Pipecolate. Reaction R02201: L-Pipecolate + NAD+ <=> Delta1-Piperideine-2-carboxylate + NADH + H+ [EC 1.5.1.1]. Catalysed by 1-piperideine-2-carboxylate/1-pyrroline-2-carboxylate reductase [NAD(P)H] (lhpI, K19743).
L-Pipecolate <=> (S)-2,3,4,5-Tetrahydropyridine-2-carboxylate. Reaction R02204: L-Pipecolate + Oxygen <=> (S)-2,3,4,5-Tetrahydropyridine-2-carboxylate + Hydrogen peroxide [EC 1.5.3.7]. Catalysed by sarcosine oxidase / L-pipecolate oxidase (PIPOX, K00306).
L-2-Aminoadipate 6-semialdehyde <=> L-2-Aminoadipate. Reaction R03102: L-2-Aminoadipate 6-semialdehyde + NAD+ + H2O <=> L-2-Aminoadipate + NADH + H+ [EC 1.2.1.31]. Catalysed by aldehyde dehydrogenase family 7 member A1 (ALDH7A1, K14085).
L-2-Aminoadipate 6-semialdehyde <=> L-2-Aminoadipate. Reaction R03103: L-2-Aminoadipate 6-semialdehyde + NADP+ + H2O <=> L-2-Aminoadipate + NADPH + H+ [EC 1.2.1.31]. Catalysed by aldehyde dehydrogenase family 7 member A1 (ALDH7A1, K14085).
L-Serine <=> O-Acetyl-L-serine. Reaction R00586: L-Serine + Acetyl-CoA <=> O-Acetyl-L-serine + CoA [EC 2.3.1.30]. Catalysed by serine O-acetyltransferase (cysE, K00640); serine O-acetyltransferase (cysE, K23304).
Hydrogen sulfide + O-Acetyl-L-serine <=> Acetate + L-Cysteine. Reaction R00897: O-Acetyl-L-serine + Hydrogen sulfide <=> L-Cysteine + Acetate [EC 2.5.1.47, 2.5.1.65]. Catalysed by cysteine synthase (cysK, K01738); cysteine synthase / O-phosphoserine sulfhydrylase / cystathionine beta-synthase (cysO, K10150); L-3-cyanoalanine synthase/ cysteine synthase (ATCYSC1, K13034); O-acetylhomoserine/O-acetylserine sulfhydrylase (MET17, K17069).
L-Serine <=> 5,10-Methylenetetrahydromethanopterin. Reaction R09099: L-Serine + 5,6,7,8-Tetrahydromethanopterin <=> 5,10-Methylenetetrahydromethanopterin + Glycine + H2O [EC 2.1.2.1]. Catalysed by glycine hydroxymethyltransferase (glyA, SHMT, K00600).
5,10-Methylenetetrahydromethanopterin <=> 5,10-Methenyltetrahydromethanopterin. Reaction R08059: 5,10-Methylenetetrahydromethanopterin + NADP+ <=> 5,10-Methenyltetrahydromethanopterin + NADPH [EC 1.5.1.-]. Catalysed by methylenetetrahydrofolate/methylenetetrahydromethanopterin dehydrogenase (NADP+) (mtdA, K00300); methylene-tetrahydromethanopterin dehydrogenase (mtdB, K10714).
Reaction R01518: 2-Phospho-D-glycerate <=> 3-Phospho-D-glycerate [EC 5.4.2.11, 5.4.2.12]. Catalysed by 2,3-bisphosphoglycerate-dependent phosphoglycerate mutase (PGAM, gpmA, K01834); bisphosphoglycerate/phosphoglycerate mutase (BPGM, K01837); 2,3-bisphosphoglycerate-independent phosphoglycerate mutase (gpmI, K15633); 2,3-bisphosphoglycerate-dependent phosphoglycerate mutase (gpmB, K15634); 2,3-bisphosphoglycerate-independent phosphoglycerate mutase (apgM, K15635).
6-Phospho-D-gluconate <=> 6-Phospho-2-dehydro-D-gluconate. Reaction R02032: 6-Phospho-D-gluconate + NAD+ <=> 6-Phospho-2-dehydro-D-gluconate + NADH + H+ [EC 1.1.1.43]. Catalysed by phosphogluconate 2-dehydrogenase (K00032).
6-Phospho-D-gluconate <=> 6-Phospho-2-dehydro-D-gluconate. Reaction R02034: 6-Phospho-D-gluconate + NADP+ <=> 6-Phospho-2-dehydro-D-gluconate + NADPH + H+ [EC 1.1.1.43]. Catalysed by phosphogluconate 2-dehydrogenase (K00032).
Reaction R02740: alpha-D-Glucose 6-phosphate <=> beta-D-Fructose 6-phosphate [EC 5.3.1.9]. Catalysed by glucose-6-phosphate isomerase (GPI, pgi, K01810); glucose-6-phosphate isomerase, archaeal (pgi1, K06859); transaldolase / glucose-6-phosphate isomerase (tal-pgi, K13810); glucose/mannose-6-phosphate isomerase (pgi-pmi, K15916).
trans-Cinnamate <=> trans-2-Hydroxycinnamate. Reaction R02254: trans-Cinnamate + Oxygen + NADPH + H+ <=> trans-2-Hydroxycinnamate + NADP+ + H2O [EC 1.14.13.14]. Enzyme: trans-cinnamate 2-monooxygenase.
Toluate <=> cis-1,2-Dihydroxy-4-methylcyclohexa-3,5-diene-1-carboxylate. Reaction R05291: Toluate + Oxygen + NADPH + H+ <=> cis-1,2-Dihydroxy-4-methylcyclohexa-3,5-diene-1-carboxylate + NADP+ [EC 1.14.12.-]. Catalysed by benzoate/toluate 1,2-dioxygenase subunit alpha (benA-xylX, K05549); benzoate/toluate 1,2-dioxygenase subunit beta (benB-xylY, K05550); benzoate/toluate 1,2-dioxygenase reductase component (benC-xylZ, K05784).
cis-1,2-Dihydroxy-4-methylcyclohexa-3,5-diene-1-carboxylate <=> 4-Methylcatechol. Reaction R05293: cis-1,2-Dihydroxy-4-methylcyclohexa-3,5-diene-1-carboxylate + NADP+ <=> 4-Methylcatechol + CO2 + NADPH + H+ [EC 1.3.1.67]. Catalysed by dihydroxycyclohexadiene carboxylate dehydrogenase (benD-xylL, K05783).
Phenylacetic acid <=> 2-Hydroxyphenylacetate. Reaction R05487: Phenylacetic acid + [Reduced NADPH---hemoprotein reductase] + Oxygen <=> 2-Hydroxyphenylacetate + [Oxidized NADPH---hemoprotein reductase] + H2O [EC 1.14.14.54]. Catalysed by phenylacetate 2-hydroxylase (PHAA, PHACA, K10437).
Links 2-Hydroxyphenylacetate and Homogentisate. Reaction R05450: 2-Hydroxyphenylacetate + Oxygen + NADH + H+ <=> Homogentisate + NAD+ + H2O [EC 1.14.13.-].
Homogentisate <=> 4-Maleylacetoacetate. Reaction R02519: Homogentisate + Oxygen <=> 4-Maleylacetoacetate [EC 1.13.11.5]. Catalysed by homogentisate 1,2-dioxygenase (HGD, hmgA, K00451).
Reaction R03181: 4-Maleylacetoacetate <=> 4-Fumarylacetoacetate [EC 5.2.1.2]. Catalysed by maleylacetoacetate isomerase (maiA, GSTZ1, K01800).
Links Homogentisate and Gentisate aldehyde. Reaction R02520: Homogentisate + Oxygen <=> Gentisate aldehyde + CO2 + H2O [EC 1.13.12.-].
Gentisate aldehyde <=> 2,5-Dihydroxybenzoate. Reaction R02655: Gentisate aldehyde + NAD+ + H2O <=> 2,5-Dihydroxybenzoate + NADH + H+ [EC 1.2.1.29]. Enzyme: aryl-aldehyde dehydrogenase.
2,5-Dihydroxybenzoate <=> Hydroquinone. Reaction R02489: 2,5-Dihydroxybenzoate <=> Hydroquinone + CO2 [EC 4.1.1.62]. Enzyme: gentisate decarboxylase.
Hydroquinone <=> cis,cis-4-Hydroxymuconic semialdehyde. Reaction R05246: Hydroquinone + Oxygen <=> cis,cis-4-Hydroxymuconic semialdehyde [EC 1.13.11.66]. Catalysed by hydroquinone 1,2-dioxygenase (linE, K15240).
cis,cis-4-Hydroxymuconic semialdehyde <=> 2-Maleylacetate. Reaction R05236: cis,cis-4-Hydroxymuconic semialdehyde + NAD+ + H2O <=> 2-Maleylacetate + NADH + H+ [EC 1.2.1.61]. Enzyme: 4-hydroxymuconic-semialdehyde dehydrogenase.
Reaction R03892: 2-Maleylacetate <=> 3-Hydroxy-cis,cis-muconate.
Hydroquinone <=> Chlorohydroquinone. Reaction R05267: Hydrochloric acid + Hydroquinone + Glutathione disulfide <=> Chlorohydroquinone + 2 Glutathione [EC 2.5.1.-]. Catalysed by 2,5-dichlorohydroquinone reductive dechlorinase (linD, K15239).
Hydroquinone <=> Benzene-1,2,4-triol. Reaction R06851: Hydroquinone + NADPH + H+ + Oxygen <=> Benzene-1,2,4-triol + NADP+ + H2O [EC 1.14.13.-].
Benzene-1,2,4-triol <=> 2-Maleylacetate. Reaction R03891: Benzene-1,2,4-triol + Oxygen <=> 2-Maleylacetate [EC 1.13.11.37]. Catalysed by hydroxyquinol 1,2-dioxygenase (chqB, K04098).
Benzene-1,2,4-triol <=> 3-Hydroxy-cis,cis-muconate. Reaction R04061: Benzene-1,2,4-triol + Oxygen <=> 3-Hydroxy-cis,cis-muconate [EC 1.13.11.37]. Catalysed by hydroxyquinol 1,2-dioxygenase (chqB, K04098).
2,5-Dihydroxybenzoate <=> Maleylpyruvate. Reaction R02656: 2,5-Dihydroxybenzoate + Oxygen <=> Maleylpyruvate [EC 1.13.11.4]. Catalysed by gentisate 1,2-dioxygenase (K00450).
Reaction R03868: Maleylpyruvate <=> 3-Fumarylpyruvate [EC 5.2.1.2, 5.2.1.4]. Catalysed by maleylpyruvate isomerase (nagL, K01801); maleylpyruvate isomerase (K16163).
3-Fumarylpyruvate <=> Fumarate + Pyruvate. Reaction R01085: 3-Fumarylpyruvate + H2O <=> Fumarate + Pyruvate [EC 3.7.1.20, 3.7.1.5]. Catalysed by acylpyruvate hydrolase (FAHD1, K01557); acylpyruvate hydrolase (K16164); fumarylpyruvate hydrolase (nagK, K16165).
Gentisate aldehyde <=> 2,5-Dihydroxybenzoate. Reaction R02657: 2,5-Dihydroxybenzoate + Hydrogen peroxide <=> Gentisate aldehyde + Oxygen + H2O [EC 1.2.3.1]. Catalysed by aldehyde oxidase (AOX, K00157).
Benzoate <=> 4-Hydroxybenzoate. Reaction R01295: Benzoate + [Reduced NADPH---hemoprotein reductase] + Oxygen <=> 4-Hydroxybenzoate + [Oxidized NADPH---hemoprotein reductase] + H2O [EC 1.14.14.92]. Catalysed by benzoate 4-monooxygenase (CYP53A1, K07824).
4-Hydroxybenzoate <=> Phenol. Reaction R01238: 4-Hydroxybenzoate <=> Phenol + CO2 [EC 4.1.1.61]. Catalysed by vanillate/4-hydroxybenzoate decarboxylase subunit C (bsdC, K01612); flavin prenyltransferase (ubiX, bsdB, K03186); 4-hydroxybenzoate decarboxylase subunit C (bsdC, K16239); vanillate/4-hydroxybenzoate decarboxylase subunit D (bsdD, K21759).
Phenol <=> Catechol. Reaction R00815: Phenol + Oxygen + NADPH + H+ <=> Catechol + NADP+ + H2O [EC 1.14.13.7]. Catalysed by phenol 2-monooxygenase (NADPH) (K03380).
Phenol <=> Phenolic phosphate. Reaction R05625: Phenol + ATP + H2O <=> Phenolic phosphate + AMP + Orthophosphate [EC 2.7.1.238, 2.7.9.-]. Catalysed by phenol phosphorylase subunit alpha (ppsA, K25936); phenol phosphorylase subunit beta (ppsB, K25937); phenol phosphorylase subunit delta gamma (ppsC, K25938).
Phenolic phosphate <=> 4-Hydroxybenzoate. Reaction R05603: Phenolic phosphate + CO2 + H2O <=> 4-Hydroxybenzoate + Orthophosphate [EC 4.1.1.123, 6.4.1.-]. Catalysed by phenyl-phosphate phosphatase/carboxylase subunit alpha (ppcA, K25932); phenyl-phosphate phosphatase/carboxylase subunit beta (ppcB, K25933); phenyl-phosphate phosphatase/carboxylase subunit gamma (ppcC, K25934); phenyl-phosphate phosphatase/carboxylase subunit delta (ppcD, K25935).
4-Hydroxybenzoate <=> 3,4-Dihydroxybenzoate. Reaction R01296: 4-Hydroxybenzoate + Oxygen + NADH + H+ <=> 3,4-Dihydroxybenzoate + NAD+ + H2O [EC 1.14.13.33]. Enzyme: 4-hydroxybenzoate 3-monooxygenase [NAD(P)H].
Links 3,4-Dihydroxybenzoate and Benzene-1,2,4-triol. Reaction R01629: 3,4-Dihydroxybenzoate + Oxygen + NADH + H+ <=> Benzene-1,2,4-triol + CO2 + NAD+ + H2O [EC 1.14.13.64, 1.13.11.-]. Enzyme: 4-hydroxybenzoate 1-hydroxylase.
Links 3,4-Dihydroxybenzoate and Benzene-1,2,4-triol. Reaction R01630: 3,4-Dihydroxybenzoate + Oxygen + NADPH + H+ <=> Benzene-1,2,4-triol + CO2 + NADP+ + H2O [EC 1.14.13.64, 1.13.11.-]. Enzyme: 4-hydroxybenzoate 1-hydroxylase.
3,4-Dihydroxybenzoate <=> 3-Carboxy-cis,cis-muconate. Reaction R01631: 3,4-Dihydroxybenzoate + Oxygen <=> 3-Carboxy-cis,cis-muconate [EC 1.13.11.3]. Catalysed by protocatechuate 3,4-dioxygenase, alpha subunit (pcaG, K00448); protocatechuate 3,4-dioxygenase, beta subunit (pcaH, K00449).
3,4-Dihydroxybenzoate <=> 4-Carboxy-2-hydroxymuconate semialdehyde. Reaction R01632: 3,4-Dihydroxybenzoate + Oxygen <=> 4-Carboxy-2-hydroxymuconate semialdehyde [EC 1.13.11.8]. Catalysed by protocatechuate 4,5-dioxygenase, alpha chain (ligA, K04100); protocatechuate 4,5-dioxygenase, beta chain (ligB, K04101).
Links 4-Carboxy-2-hydroxymuconate semialdehyde and Formate + 4-Methylene-2-oxoglutarate. Reaction R04488: 4-Carboxy-2-hydroxymuconate semialdehyde + H2O <=> 4-Methylene-2-oxoglutarate + Formate [EC 3.7.1.-].
